Metaplasia
Organism: Homo sapiens
Source: DisGeNet, disease

Members (5):
1. BCL2, EGF, GATA3, IL13, RAG2